ATOSB
Organism: Homo sapiens
Identifier: Q7L5A3
Protein name: Atos homolog protein B

Regulation collected from pathway and interaction resources:
- TP53 (Cellular tumor antigen p53) induces transcription of ATOSB [HTRI, HTRIdb, DoRothEA confidence D; PMID 16980608]
- Binding partners, no direction known: FHL5 [HuRI, IntAct; PMID 21516116, 31515488, 32296183]; IKZF1 [HuRI, IntAct; PMID 21516116, 25416956, 29892012, 31515488]; MDFI [HuRI, IntAct; PMID 29892012, 32296183]; TRAF4 [HuRI, IntAct; PMID 21516116, 29892012, 32296183]; TRIM27 [HuRI, IntAct; PMID 25416956, 29892012, 32296183]

Intercellular roles and location: intracellular